Left side:
- a 1-acyl-sn-glycerol [1-acyl-sn-glycerol]: CHEBI:64683; formula C4H7O4R, charge 0; SMILES *C(=O)OC[C@@H](O)CO
- an acyl-CoA [acyl-CoA(4−)]: CHEBI:58342; formula C22H31N7O17P3SR, charge -4; SMILES [1*]C(=O)SCCNC(=O)CCNC(=O)[C@H](O)C(C)(C)COP(=O)([O-])OP(=O)([O-])OC[C@H]1O[C@@H](n2cnc3c(N)ncnc32)[C@H](O)[C@@H]1OP(=O)([O-])[O-]
Right side:
- a 1,2-diacyl-sn-glycerol [1,2-diacyl-sn-glycerol]: CHEBI:17815; formula C5H6O5R2, charge 0; SMILES [1*]C(=O)OC[C@H](CO)OC([2*])=O
- CoA [coenzyme A(4−)]: CHEBI:57287; formula C21H32N7O16P3S, charge -4; SMILES CC(C)(COP(=O)([O-])OP(=O)([O-])OC[C@H]1O[C@@H](n2cnc3c(N)ncnc32)[C@H](O)[C@@H]1OP(=O)([O-])[O-])[C@@H](O)C(=O)NCCC(=O)NCCS
Reaction SMILES (left to right): *C(=O)OC[C@@H](O)CO.[1*]C(=O)SCCNC(=O)CCNC(=O)[C@H](O)C(C)(C)COP(=O)([O-])OP(=O)([O-])OC[C@H]1O[C@@H](N2C=NC3=C2N=CN=C3N)[C@H](O)[C@@H]1OP(=O)([O-])[O-]>>[1*]C(=O)OC[C@H](CO)OC([2*])=O.CC(C)(COP(=O)([O-])OP(=O)([O-])OC[C@H]1O[C@@H](N2C=NC3=C2N=CN=C3N)[C@H](O)[C@@H]1OP(=O)([O-])[O-])[C@@H](O)C(=O)NCCC(=O)NCCS
Status: approved, chemically balanced.

These participants make up RHEA:38463: a 1-acyl-sn-glycerol + an acyl-CoA = a 1,2-diacyl-sn-glycerol + CoA
Specific form of: a 1-acylglycerol + an acyl-CoA = a 1,2-diacylglycerol + CoA (RHEA:39943)
